A KEGG ortholog group

Diseases
* Spermatogenic failure (H01282)

Functional classification
* KEGG Orthology (KO) > Brite Hierarchies > Protein families: genetic information processing > DNA replication proteins
* DNA replication proteins > Eukaryotic type > DNA Replication Termination Factors > Telomere proteins > TERB1-TERB2-MAJIN complex

Name of this ortholog: telomere repeats-binding bouquet formation protein 1
KEGG ortholog K25749
Symbol: TERB1

Genes in model organisms
* Homo sapiens (human): TERB1
* Mus musculus (house mouse): Terb1
* Rattus norvegicus (rat): Terb1
* Danio rerio (zebrafish): terb1

References
* Shibuya H et al. The TRF1-binding protein TERB1 promotes chromosome movement and telomere rigidity in meiosis. Nat Cell Biol 16:145-56 (2014) PMID:24413433
